OTULIN (Homo sapiens): relations recorded in PhosphoSitePlus

OTULIN has its phosphorylation controlled by ABL1 [PMID 20190765, 20736484, 22461510, 24726323, 24726327, 32770022].